Organism: Methanocaldococcus jannaschii (strain ATCC 43067 / DSM 2661 / JAL-1 / JCM 10045 / NBRC 100440) (Methanococcus jannaschii)

Member: Putative UDP-glucose 4-epimerase, gene MJ0211, UniProt Q57664, EC 5.1.3.2
  UDP-alpha-D-glucose = UDP-alpha-D-galactose [RHEA:22168]
  Cofactors: NAD(+)
  Function: Involved in the metabolism of galactose. Catalyzes the conversion of UDP-galactose (UDP-Gal) to UDP-glucose (UDP-Glc) through a mechanism involving the transient reduction of NAD (By similarity).

Pathway: galactose metabolism (carbohydrate metabolism) in Methanocaldococcus jannaschii (strain ATCC 43067 / DSM 2661 / JAL-1 / JCM 10045 / NBRC 100440) (Methanococcus jannaschii).
